Pathway: dTTP biosynthesis
Organism: Streptococcus pneumoniae (strain Taiwan19F-14)

Class: Pyrimidine metabolism

Member: Thymidylate synthase, gene thyA (SPT_0693), UniProt C1CQE7, EC 2.1.1.45
  dUMP + (6R)-5,10-methylene-5,6,7,8-tetrahydrofolate = 7,8-dihydrofolate + dTMP [RHEA:12104]
  Location: Cytoplasm
  Evidence for the pathway: by sequence model
